Reaction: CO2 (MNXM13) + heme b (MNXM249) + 2 H2O (WATER) = H(+) (MNXM1) + H2O2 (MNXM732620) + harderoheme III (MNXM746731)
Mass and charge balanced.

The same reaction in each source database:
- KEGG: Harderoheme III + Hydrogen peroxide <=> Heme + CO2 + 2 H2O
- MetaCyc: harderoheme III + hydrogen peroxide + H+ => protoheme + CO2 + 2 H2O
- Rhea: harderoheme III + H2O2 + H(+) = heme b + CO2 + 2 H2O

Names: hydrogen peroxide-dependent heme synthase
EC numbers: 1.3.98.5 (hydrogen peroxide-dependent heme synthase)
Source identifiers: KEGG R12455, MetaCyc RXN-19756, Rhea 57944
MetaNetX MNXR171011
